# AGMO (Alkylglycerol monooxygenase, Q6ZNB7), Homo sapiens

Lipid metabolism enzyme curated in SwissLipids (SLP:000000633). Curated reactions: 1.

1. 5,6,7,8-tetrahydrobiopterin + O2 + 1-O-(1,2-saturated-alkyl)-sn-glycerol => H2O + 7,8-dihydrobiopterin + a 1-(1-hydroxyalkyl)-sn-glycerol (RHEA:36256)